A mathematical model

Compartments: Neuron (size 1)

Species
- CaM_0_1: initial 0
- CaM_0_2: initial 0
- CaM_1_0: initial 0
- CaM_1_1: initial 0
- CaM_1_2: initial 0
- CaM_2_0: initial 0
- CaM_2_1: initial 0
- CaM_2_2: initial 0
- KCaM_0_0: initial 0
- KCaM_0_1: initial 0
- KCaM_0_2: initial 0
- KCaM_1_0: initial 0
- KCaM_1_1: initial 0
- KCaM_1_2: initial 0
- KCaM_2_0: initial 0
- KCaM_2_1: initial 0
- KCaM_2_2: initial 0
- KCaMcomplex_0_0_0_1: initial 0
- KCaMcomplex_0_0_0_2: initial 0
- KCaMcomplex_0_0_1_0: initial 0
- KCaMcomplex_0_0_1_1: initial 0
- KCaMcomplex_0_0_1_2: initial 0
- KCaMcomplex_0_0_2_0: initial 0
- KCaMcomplex_0_0_2_1: initial 0
- KCaMcomplex_0_0_2_2: initial 0
- KCaMcomplex_0_1_0_2: initial 0
- KCaMcomplex_0_1_1_0: initial 0
- KCaMcomplex_0_1_1_1: initial 0
- KCaMcomplex_0_1_1_2: initial 0
- KCaMcomplex_0_1_2_0: initial 0
- KCaMcomplex_0_1_2_1: initial 0
- KCaMcomplex_0_1_2_2: initial 0
- KCaMcomplex_0_2_1_0: initial 0
- KCaMcomplex_0_2_1_1: initial 0
- KCaMcomplex_0_2_1_2: initial 0
- KCaMcomplex_0_2_2_0: initial 0
- KCaMcomplex_0_2_2_1: initial 0
- KCaMcomplex_0_2_2_2: initial 0
- KCaMcomplex_1_0_1_1: initial 0
- KCaMcomplex_1_0_1_2: initial 0
- KCaMcomplex_1_0_2_0: initial 0
- KCaMcomplex_1_0_2_1: initial 0
- KCaMcomplex_1_0_2_2: initial 0
- KCaMcomplex_1_1_1_2: initial 0
- KCaMcomplex_1_1_2_0: initial 0
- KCaMcomplex_1_1_2_1: initial 0
- KCaMcomplex_1_1_2_2: initial 0
- KCaMcomplex_1_2_2_0: initial 0
- KCaMcomplex_1_2_2_1: initial 0
- KCaMcomplex_1_2_2_2: initial 0
- KCaMcomplex_2_0_2_1: initial 0
- KCaMcomplex_2_0_2_2: initial 0
- KCaMcomplex_2_1_2_2: initial 0
- KCaMcomplex_0_0_0_0: initial 0
- KCaMcomplex_0_1_0_1: initial 0
- KCaMcomplex_0_2_0_2: initial 0
- KCaMcomplex_1_0_1_0: initial 0
- KCaMcomplex_1_1_1_1: initial 0
- KCaMcomplex_1_2_1_2: initial 0
- KCaMcomplex_2_0_2_0: initial 0
- KCaMcomplex_2_1_2_1: initial 0
- KCaMcomplex_2_2_2_2: initial 0
- pKCaM_0_0: initial 0
- pKCaM_0_1: initial 0
- pKCaM_0_2: initial 0
- pKCaM_1_0: initial 0
- pKCaM_1_1: initial 0
- pKCaM_1_2: initial 0
- pKCaM_2_0: initial 0
- pKCaM_2_1: initial 0
- pKCaM_2_2: initial 0
- pKCaMcomplex_0_0_0_0: initial 0
- pKCaMcomplex_0_0_0_1: initial 0
- pKCaMcomplex_0_0_0_2: initial 0
- pKCaMcomplex_0_0_1_0: initial 0
- pKCaMcomplex_0_0_1_1: initial 0
- pKCaMcomplex_0_0_1_2: initial 0
- pKCaMcomplex_0_0_2_0: initial 0
- pKCaMcomplex_0_0_2_1: initial 0
- pKCaMcomplex_0_0_2_2: initial 0
- pKCaMcomplex_0_1_0_0: initial 0
- pKCaMcomplex_0_1_0_1: initial 0
- pKCaMcomplex_0_1_0_2: initial 0
- pKCaMcomplex_0_1_1_0: initial 0
- pKCaMcomplex_0_1_1_1: initial 0
- pKCaMcomplex_0_1_1_2: initial 0
- pKCaMcomplex_0_1_2_0: initial 0
- pKCaMcomplex_0_1_2_1: initial 0
- pKCaMcomplex_0_1_2_2: initial 0
- pKCaMcomplex_0_2_0_0: initial 0
- pKCaMcomplex_0_2_0_1: initial 0
- pKCaMcomplex_0_2_0_2: initial 0
- pKCaMcomplex_0_2_1_0: initial 0
- pKCaMcomplex_0_2_1_1: initial 0
- pKCaMcomplex_0_2_1_2: initial 0
- pKCaMcomplex_0_2_2_0: initial 0
- pKCaMcomplex_0_2_2_1: initial 0
- pKCaMcomplex_0_2_2_2: initial 0
- pKCaMcomplex_1_0_0_0: initial 0
- pKCaMcomplex_1_0_0_1: initial 0
- pKCaMcomplex_1_0_0_2: initial 0
- pKCaMcomplex_1_0_1_0: initial 0
- pKCaMcomplex_1_0_1_1: initial 0
- pKCaMcomplex_1_0_1_2: initial 0
- pKCaMcomplex_1_0_2_0: initial 0
- pKCaMcomplex_1_0_2_1: initial 0
- pKCaMcomplex_1_0_2_2: initial 0
- pKCaMcomplex_1_1_0_0: initial 0
- pKCaMcomplex_1_1_0_1: initial 0
- pKCaMcomplex_1_1_0_2: initial 0
- pKCaMcomplex_1_1_1_0: initial 0
- pKCaMcomplex_1_1_1_1: initial 0
- pKCaMcomplex_1_1_1_2: initial 0
- pKCaMcomplex_1_1_2_0: initial 0
- pKCaMcomplex_1_1_2_1: initial 0
- pKCaMcomplex_1_1_2_2: initial 0
- pKCaMcomplex_1_2_0_0: initial 0
- pKCaMcomplex_1_2_0_1: initial 0
- pKCaMcomplex_1_2_0_2: initial 0
- pKCaMcomplex_1_2_1_0: initial 0
- pKCaMcomplex_1_2_1_1: initial 0
- pKCaMcomplex_1_2_1_2: initial 0
- pKCaMcomplex_1_2_2_0: initial 0
- pKCaMcomplex_1_2_2_1: initial 0
- pKCaMcomplex_1_2_2_2: initial 0
- pKCaMcomplex_2_0_0_0: initial 0
- pKCaMcomplex_2_0_0_1: initial 0
- pKCaMcomplex_2_0_0_2: initial 0
- pKCaMcomplex_2_0_1_0: initial 0
- pKCaMcomplex_2_0_1_1: initial 0
- pKCaMcomplex_2_0_1_2: initial 0
- pKCaMcomplex_2_0_2_0: initial 0
- pKCaMcomplex_2_0_2_1: initial 0
- pKCaMcomplex_2_0_2_2: initial 0
- pKCaMcomplex_2_1_0_0: initial 0
- pKCaMcomplex_2_1_0_1: initial 0
- pKCaMcomplex_2_1_0_2: initial 0
- pKCaMcomplex_2_1_1_0: initial 0
- pKCaMcomplex_2_1_1_1: initial 0
- pKCaMcomplex_2_1_1_2: initial 0
- pKCaMcomplex_2_1_2_0: initial 0
- pKCaMcomplex_2_1_2_1: initial 0
- pKCaMcomplex_2_1_2_2: initial 0
- pKCaMcomplex_2_2_0_0: initial 0
- pKCaMcomplex_2_2_0_1: initial 0
- pKCaMcomplex_2_2_0_2: initial 0
- pKCaMcomplex_2_2_1_0: initial 0
- pKCaMcomplex_2_2_1_1: initial 0
- pKCaMcomplex_2_2_1_2: initial 0
- pKCaMcomplex_2_2_2_0: initial 0
- pKCaMcomplex_2_2_2_1: initial 0
- pKCaMcomplex_2_2_2_2: initial 0
- CaM_0_0: initial 30
- KaMe: initial 80
- Ca: initial 100
- KCaM2C_tot: fixed

Reactions
1. reaction1: Ca + CaM_0_0 => CaM_1_0
   rate = Ca * CaM_0_0 * k1Con
2. reaction2: CaM_1_0 => Ca + CaM_0_0
   rate = Neuron * CaM_1_0 * k1Coff
3. reaction3: Ca + CaM_0_1 => CaM_1_1
   rate = Neuron * Ca * CaM_0_1 * k1Con
4. reaction4: CaM_1_1 => Ca + CaM_0_1
   rate = Neuron * CaM_1_1 * k1Coff
5. reaction5: Ca + CaM_0_2 => CaM_1_2
   rate = Neuron * Ca * CaM_0_2 * k1Con
6. reaction6: CaM_1_2 => Ca + CaM_0_2
   rate = Neuron * CaM_1_2 * k1Coff
7. reaction7: Ca + CaM_1_0 => CaM_2_0
   rate = Neuron * Ca * CaM_1_0 * k2Con
8. reaction8: CaM_2_0 => Ca + CaM_1_0
   rate = Neuron * CaM_2_0 * k2Coff
9. reaction9: Ca + CaM_1_1 => CaM_2_1
   rate = Neuron * Ca * CaM_1_1 * k2Con
10. reaction10: CaM_2_1 => Ca + CaM_1_1
   rate = Neuron * CaM_2_1 * k2Coff
11. reaction11: Ca + CaM_1_2 => CaM_2_2
   rate = Neuron * Ca * CaM_1_2 * k2Con
12. reaction12: CaM_2_2 => Ca + CaM_1_2
   rate = Neuron * CaM_2_2 * k2Coff
13. reaction13: Ca + CaM_0_0 => CaM_0_1
   rate = Neuron * Ca * CaM_0_0 * k1Non
14. reaction14: CaM_0_1 => Ca + CaM_0_0
   rate = Neuron * CaM_0_1 * k1Noff
15. reaction15: Ca + CaM_0_1 => CaM_0_2
   rate = Neuron * Ca * CaM_0_1 * k2Non
16. reaction16: CaM_0_2 => Ca + CaM_0_1
   rate = Neuron * CaM_0_2 * k2Noff
17. reaction17: Ca + CaM_1_0 => CaM_1_1
   rate = Neuron * Ca * CaM_1_0 * k1Non
18. reaction18: CaM_1_1 => Ca + CaM_1_0
   rate = Neuron * CaM_1_1 * k1Noff
19. reaction19: Ca + CaM_1_1 => CaM_1_2
   rate = Neuron * Ca * CaM_1_1 * k2Non
20. reaction20: CaM_1_2 => Ca + CaM_1_1
   rate = Neuron * CaM_1_2 * k2Noff
21. reaction21: Ca + CaM_2_0 => CaM_2_1
   rate = Neuron * Ca * CaM_2_0 * k1Non
22. reaction22: CaM_2_1 => Ca + CaM_2_0
   rate = Neuron * CaM_2_1 * k1Noff
23. reaction23: Ca + CaM_2_1 => CaM_2_2
   rate = Neuron * Ca * CaM_2_1 * k2Non
24. reaction24: CaM_2_2 => Ca + CaM_2_1
   rate = Neuron * CaM_2_2 * k2Noff
25. reaction25: Ca + KCaM_0_0 => KCaM_1_0
   rate = Neuron * Ca * KCaM_0_0 * kK1Con
26. reaction26: KCaM_1_0 => Ca + KCaM_0_0
   rate = Neuron * KCaM_1_0 * kK1Coff
27. reaction27: Ca + KCaM_0_1 => KCaM_1_1
   rate = Neuron * Ca * KCaM_0_1 * kK1Con
28. reaction28: KCaM_1_1 => Ca + KCaM_0_1
   rate = Neuron * KCaM_1_1 * kK1Coff
29. reaction29: Ca + KCaM_0_2 => KCaM_1_2
   rate = Neuron * Ca * KCaM_0_2 * kK1Con
30. reaction30: KCaM_1_2 => Ca + KCaM_0_2
   rate = Neuron * KCaM_1_2 * kK1Coff
31. reaction31: Ca + KCaM_1_0 => KCaM_2_0
   rate = Neuron * Ca * KCaM_1_0 * kK2Con
32. reaction32: KCaM_2_0 => Ca + KCaM_1_0
   rate = Neuron * KCaM_2_0 * kK2Coff
33. reaction33: Ca + KCaM_1_1 => KCaM_2_1
   rate = Neuron * Ca * KCaM_1_1 * kK2Con
34. reaction34: KCaM_2_1 => Ca + KCaM_1_1
   rate = Neuron * KCaM_2_1 * kK2Coff
35. reaction35: Ca + KCaM_1_2 => KCaM_2_2
   rate = Neuron * Ca * KCaM_1_2 * kK2Con
36. reaction36: KCaM_2_2 => Ca + KCaM_1_2
   rate = Neuron * KCaM_2_2 * kK2Coff
37. reaction37: Ca + KCaM_0_0 => KCaM_0_1
   rate = Neuron * Ca * KCaM_0_0 * kK1Non
38. reaction38: KCaM_0_1 => Ca + KCaM_0_0
   rate = Neuron * KCaM_0_1 * kK1Noff
39. reaction39: Ca + KCaM_0_1 => KCaM_0_2
   rate = Neuron * Ca * KCaM_0_1 * kK2Non
40. reaction40: KCaM_0_2 => Ca + KCaM_0_1
   rate = Neuron * KCaM_0_2 * kK2Noff
41. reaction41: Ca + KCaM_1_0 => KCaM_1_1
   rate = Neuron * Ca * KCaM_1_0 * kK1Non
42. reaction42: KCaM_1_1 => Ca + KCaM_1_0
   rate = Neuron * KCaM_1_1 * kK1Noff
43. reaction43: Ca + KCaM_1_1 => KCaM_1_2
   rate = Neuron * Ca * KCaM_1_1 * kK2Non
44. reaction44: KCaM_1_2 => Ca + KCaM_1_1
   rate = Neuron * KCaM_1_2 * kK2Noff
45. reaction45: Ca + KCaM_2_0 => KCaM_2_1
   rate = Neuron * Ca * KCaM_2_0 * kK1Non
46. reaction46: KCaM_2_1 => Ca + KCaM_2_0
   rate = Neuron * KCaM_2_1 * kK1Noff
47. reaction47: Ca + KCaM_2_1 => KCaM_2_2
   rate = Neuron * Ca * KCaM_2_1 * kK2Non
48. reaction48: KCaM_2_2 => Ca + KCaM_2_1
   rate = Neuron * KCaM_2_2 * kK2Noff
49. reaction49: CaM_0_0 + KaMe => KCaM_0_0
   rate = Neuron * CaM_0_0 * KaMe * kCaM0on
50. reaction50: KCaM_0_0 => CaM_0_0 + KaMe
   rate = Neuron * kCaM0off * KCaM_0_0
51. reaction51: CaM_0_1 + KaMe => KCaM_0_1
   rate = Neuron * CaM_0_1 * KaMe * kCaM1Non
52. reaction52: KCaM_0_1 => CaM_0_1 + KaMe
   rate = Neuron * kCaM1Noff * KCaM_0_1
53. reaction53: CaM_0_2 + KaMe => KCaM_0_2
   rate = Neuron * CaM_0_2 * KaMe * kCaM2Non
54. reaction54: KCaM_0_2 => CaM_0_2 + KaMe
   rate = Neuron * kCaM2Noff * KCaM_0_2
55. reaction55: CaM_1_0 + KaMe => KCaM_1_0
   rate = Neuron * CaM_1_0 * KaMe * kCaM1Con
56. reaction56: KCaM_1_0 => CaM_1_0 + KaMe
   rate = Neuron * kCaM1Coff * KCaM_1_0
57. reaction57: CaM_1_1 + KaMe => KCaM_1_1
   rate = Neuron * CaM_1_1 * KaMe * kCaM1C1Non
58. reaction58: KCaM_1_1 => CaM_1_1 + KaMe
   rate = Neuron * kCaM1C1Noff * KCaM_1_1
59. reaction59: CaM_1_2 + KaMe => KCaM_1_2
   rate = Neuron * CaM_1_2 * KaMe * kCaM1C2Non
60. reaction60: KCaM_1_2 => CaM_1_2 + KaMe
   rate = Neuron * kCaM1C2Noff * KCaM_1_2
61. reaction61: CaM_2_0 + KaMe => KCaM_2_0
   rate = Neuron * CaM_2_0 * KaMe * kCaM2Con
62. reaction62: KCaM_2_0 => CaM_2_0 + KaMe
   rate = Neuron * kCaM2Coff * KCaM_2_0
63. reaction63: CaM_2_1 + KaMe => KCaM_2_1
   rate = Neuron * CaM_2_1 * KaMe * kCaM2C1Non
64. reaction64: KCaM_2_1 => CaM_2_1 + KaMe
   rate = Neuron * kCaM2C1Noff * KCaM_2_1
65. reaction65: CaM_2_2 + KaMe => KCaM_2_2
   rate = Neuron * CaM_2_2 * KaMe * kCaM4on
66. reaction66: KCaM_2_2 => CaM_2_2 + KaMe
   rate = Neuron * kCaM4off * KCaM_2_2
67. reaction67: KCaM_0_0 + KCaM_0_1 => KCaMcomplex_0_0_0_1
   rate = Neuron * k2CaMKon * KCaM_0_0 * KCaM_0_1
68. reaction68: KCaMcomplex_0_0_0_1 => KCaM_0_0 + KCaM_0_1
   rate = Neuron * k2CaMKoff * KCaMcomplex_0_0_0_1
69. reaction69: KCaM_0_0 + KCaM_0_2 => KCaMcomplex_0_0_0_2
   rate = Neuron * k2CaMKon * KCaM_0_0 * KCaM_0_2
70. reaction70: KCaMcomplex_0_0_0_2 => KCaM_0_0 + KCaM_0_2
   rate = Neuron * k2CaMKoff * KCaMcomplex_0_0_0_2
71. reaction71: KCaM_0_0 + KCaM_1_0 => KCaMcomplex_0_0_1_0
   rate = Neuron * k2CaMKon * KCaM_0_0 * KCaM_1_0
72. reaction72: KCaMcomplex_0_0_1_0 => KCaM_0_0 + KCaM_1_0
   rate = Neuron * k2CaMKoff * KCaMcomplex_0_0_1_0
73. reaction73: KCaM_0_0 + KCaM_1_1 => KCaMcomplex_0_0_1_1
   rate = Neuron * k2CaMKon * KCaM_0_0 * KCaM_1_1
74. reaction74: KCaMcomplex_0_0_1_1 => KCaM_0_0 + KCaM_1_1
   rate = Neuron * k2CaMKoff * KCaMcomplex_0_0_1_1
75. reaction75: KCaM_0_0 + KCaM_1_2 => KCaMcomplex_0_0_1_2
   rate = Neuron * k2CaMKon * KCaM_0_0 * KCaM_1_2
76. reaction76: KCaMcomplex_0_0_1_2 => KCaM_0_0 + KCaM_1_2
   rate = Neuron * k2CaMKoff * KCaMcomplex_0_0_1_2
77. reaction77: KCaM_0_0 + KCaM_2_0 => KCaMcomplex_0_0_2_0
   rate = Neuron * k2CaMKon * KCaM_0_0 * KCaM_2_0
78. reaction78: KCaMcomplex_0_0_2_0 => KCaM_0_0 + KCaM_2_0
   rate = Neuron * k2CaMKoff * KCaMcomplex_0_0_2_0
79. reaction79: KCaM_0_0 + KCaM_2_1 => KCaMcomplex_0_0_2_1
   rate = Neuron * k2CaMKon * KCaM_0_0 * KCaM_2_1
80. reaction80: KCaMcomplex_0_0_2_1 => KCaM_0_0 + KCaM_2_1
   rate = Neuron * k2CaMKoff * KCaMcomplex_0_0_2_1
81. reaction81: KCaM_0_0 + KCaM_2_2 => KCaMcomplex_0_0_2_2
   rate = Neuron * k2CaMKon * KCaM_0_0 * KCaM_2_2
82. reaction82: KCaMcomplex_0_0_2_2 => KCaM_0_0 + KCaM_2_2
   rate = Neuron * k2CaMKoff * KCaMcomplex_0_0_2_2
83. reaction83: KCaM_0_1 + KCaM_0_2 => KCaMcomplex_0_1_0_2
   rate = Neuron * k2CaMKon * KCaM_0_1 * KCaM_0_2
84. reaction84: KCaMcomplex_0_1_0_2 => KCaM_0_1 + KCaM_0_2
   rate = Neuron * k2CaMKoff * KCaMcomplex_0_1_0_2
85. reaction85: KCaM_0_1 + KCaM_1_0 => KCaMcomplex_0_1_1_0
   rate = Neuron * k2CaMKon * KCaM_0_1 * KCaM_1_0
86. reaction86: KCaMcomplex_0_1_1_0 => KCaM_0_1 + KCaM_1_0
   rate = Neuron * k2CaMKoff * KCaMcomplex_0_1_1_0
87. reaction87: KCaM_0_1 + KCaM_1_1 => KCaMcomplex_0_1_1_1
   rate = Neuron * k2CaMKon * KCaM_0_1 * KCaM_1_1
88. reaction88: KCaMcomplex_0_1_1_1 => KCaM_0_1 + KCaM_1_1
   rate = Neuron * k2CaMKoff * KCaMcomplex_0_1_1_1
89. reaction89: KCaM_0_1 + KCaM_1_2 => KCaMcomplex_0_1_1_2
   rate = Neuron * k2CaMKon * KCaM_0_1 * KCaM_1_2
90. reaction90: KCaMcomplex_0_1_1_2 => KCaM_0_1 + KCaM_1_2
   rate = Neuron * k2CaMKoff * KCaMcomplex_0_1_1_2
91. reaction91: KCaM_0_1 + KCaM_2_0 => KCaMcomplex_0_1_2_0
   rate = Neuron * k2CaMKon * KCaM_0_1 * KCaM_2_0
92. reaction92: KCaMcomplex_0_1_2_0 => KCaM_0_1 + KCaM_2_0
   rate = Neuron * k2CaMKoff * KCaMcomplex_0_1_2_0
93. reaction93: KCaM_0_1 + KCaM_2_1 => KCaMcomplex_0_1_2_1
   rate = Neuron * k2CaMKon * KCaM_0_1 * KCaM_2_1
94. reaction94: KCaMcomplex_0_1_2_1 => KCaM_0_1 + KCaM_2_1
   rate = Neuron * k2CaMKoff * KCaMcomplex_0_1_2_1
95. reaction95: KCaM_0_1 + KCaM_2_2 => KCaMcomplex_0_1_2_2
   rate = Neuron * k2CaMKon * KCaM_0_1 * KCaM_2_2
96. reaction96: KCaMcomplex_0_1_2_2 => KCaM_0_1 + KCaM_2_2
   rate = Neuron * k2CaMKoff * KCaMcomplex_0_1_2_2
97. reaction97: KCaM_0_2 + KCaM_1_0 => KCaMcomplex_0_2_1_0
   rate = Neuron * k2CaMKon * KCaM_0_2 * KCaM_1_0
98. reaction98: KCaMcomplex_0_2_1_0 => KCaM_0_2 + KCaM_1_0
   rate = Neuron * k2CaMKoff * KCaMcomplex_0_2_1_0
99. reaction99: KCaM_0_2 + KCaM_1_1 => KCaMcomplex_0_2_1_1
   rate = Neuron * k2CaMKon * KCaM_0_2 * KCaM_1_1
100. reaction100: KCaMcomplex_0_2_1_1 => KCaM_0_2 + KCaM_1_1
   rate = Neuron * k2CaMKoff * KCaMcomplex_0_2_1_1
101. reaction101: KCaM_0_2 + KCaM_1_2 => KCaMcomplex_0_2_1_2
   rate = Neuron * k2CaMKon * KCaM_0_2 * KCaM_1_2
102. reaction102: KCaMcomplex_0_2_1_2 => KCaM_0_2 + KCaM_1_2
   rate = Neuron * k2CaMKoff * KCaMcomplex_0_2_1_2
103. reaction103: KCaM_0_2 + KCaM_2_0 => KCaMcomplex_0_2_2_0
   rate = Neuron * k2CaMKon * KCaM_0_2 * KCaM_2_0
104. reaction104: KCaMcomplex_0_2_2_0 => KCaM_0_2 + KCaM_2_0
   rate = Neuron * k2CaMKoff * KCaMcomplex_0_2_2_0
105. reaction105: KCaM_0_2 + KCaM_2_1 => KCaMcomplex_0_2_2_1
   rate = Neuron * k2CaMKon * KCaM_0_2 * KCaM_2_1
106. reaction106: KCaMcomplex_0_2_2_1 => KCaM_0_2 + KCaM_2_1
   rate = Neuron * k2CaMKoff * KCaMcomplex_0_2_2_1
107. reaction107: KCaM_0_2 + KCaM_2_2 => KCaMcomplex_0_2_2_2
   rate = Neuron * k2CaMKon * KCaM_0_2 * KCaM_2_2
108. reaction108: KCaMcomplex_0_2_2_2 => KCaM_0_2 + KCaM_2_2
   rate = Neuron * k2CaMKoff * KCaMcomplex_0_2_2_2
109. reaction109: KCaM_1_0 + KCaM_1_1 => KCaMcomplex_1_0_1_1
   rate = Neuron * k2CaMKon * KCaM_1_0 * KCaM_1_1
110. reaction110: KCaMcomplex_1_0_1_1 => KCaM_1_0 + KCaM_1_1
   rate = Neuron * k2CaMKoff * KCaMcomplex_1_0_1_1
111. reaction111: KCaM_1_0 + KCaM_1_2 => KCaMcomplex_1_0_1_2
   rate = Neuron * k2CaMKon * KCaM_1_0 * KCaM_1_2
112. reaction112: KCaMcomplex_1_0_1_2 => KCaM_1_0 + KCaM_1_2
   rate = Neuron * k2CaMKoff * KCaMcomplex_1_0_1_2
113. reaction113: KCaM_1_0 + KCaM_2_0 => KCaMcomplex_1_0_2_0
   rate = Neuron * k2CaMKon * KCaM_1_0 * KCaM_2_0
114. reaction114: KCaMcomplex_1_0_2_0 => KCaM_1_0 + KCaM_2_0
   rate = Neuron * k2CaMKoff * KCaMcomplex_1_0_2_0
115. reaction115: KCaM_1_0 + KCaM_2_1 => KCaMcomplex_1_0_2_1
   rate = Neuron * k2CaMKon * KCaM_1_0 * KCaM_2_1
116. reaction116: KCaMcomplex_1_0_2_1 => KCaM_1_0 + KCaM_2_1
   rate = Neuron * k2CaMKoff * KCaMcomplex_1_0_2_1
117. reaction117: KCaM_1_0 + KCaM_2_2 => KCaMcomplex_1_0_2_2
   rate = Neuron * k2CaMKon * KCaM_1_0 * KCaM_2_2
118. reaction118: KCaMcomplex_1_0_2_2 => KCaM_1_0 + KCaM_2_2
   rate = Neuron * k2CaMKoff * KCaMcomplex_1_0_2_2
119. reaction119: KCaM_1_1 + KCaM_1_2 => KCaMcomplex_1_1_1_2
   rate = Neuron * k2CaMKon * KCaM_1_1 * KCaM_1_2
120. reaction120: KCaMcomplex_1_1_1_2 => KCaM_1_1 + KCaM_1_2
   rate = Neuron * k2CaMKoff * KCaMcomplex_1_1_1_2
121. reaction121: KCaM_1_1 + KCaM_2_0 => KCaMcomplex_1_1_2_0
   rate = Neuron * k2CaMKon * KCaM_1_1 * KCaM_2_0
122. reaction122: KCaMcomplex_1_1_2_0 => KCaM_1_1 + KCaM_2_0
   rate = Neuron * k2CaMKoff * KCaMcomplex_1_1_2_0
123. reaction123: KCaM_1_1 + KCaM_2_1 => KCaMcomplex_1_1_2_1
   rate = Neuron * k2CaMKon * KCaM_1_1 * KCaM_2_1
124. reaction124: KCaMcomplex_1_1_2_1 => KCaM_1_1 + KCaM_2_1
   rate = Neuron * k2CaMKoff * KCaMcomplex_1_1_2_1
125. reaction125: KCaM_1_1 + KCaM_2_2 => KCaMcomplex_1_1_2_2
   rate = Neuron * k2CaMKon * KCaM_1_1 * KCaM_2_2
126. reaction126: KCaMcomplex_1_1_2_2 => KCaM_1_1 + KCaM_2_2
   rate = Neuron * k2CaMKoff * KCaMcomplex_1_1_2_2
127. reaction127: KCaM_1_2 + KCaM_2_0 => KCaMcomplex_1_2_2_0
   rate = Neuron * k2CaMKon * KCaM_1_2 * KCaM_2_0
128. reaction128: KCaMcomplex_1_2_2_0 => KCaM_1_2 + KCaM_2_0
   rate = Neuron * k2CaMKoff * KCaMcomplex_1_2_2_0
129. reaction129: KCaM_1_2 + KCaM_2_1 => KCaMcomplex_1_2_2_1
   rate = Neuron * k2CaMKon * KCaM_1_2 * KCaM_2_1
130. reaction130: KCaMcomplex_1_2_2_1 => KCaM_1_2 + KCaM_2_1
   rate = Neuron * k2CaMKoff * KCaMcomplex_1_2_2_1
131. reaction131: KCaM_1_2 + KCaM_2_2 => KCaMcomplex_1_2_2_2
   rate = Neuron * k2CaMKon * KCaM_1_2 * KCaM_2_2
132. reaction132: KCaMcomplex_1_2_2_2 => KCaM_1_2 + KCaM_2_2
   rate = Neuron * k2CaMKoff * KCaMcomplex_1_2_2_2
133. reaction133: KCaM_2_0 + KCaM_2_1 => KCaMcomplex_2_0_2_1
   rate = Neuron * k2CaMKon * KCaM_2_0 * KCaM_2_1
134. reaction134: KCaMcomplex_2_0_2_1 => KCaM_2_0 + KCaM_2_1
   rate = Neuron * k2CaMKoff * KCaMcomplex_2_0_2_1
135. reaction135: KCaM_2_0 + KCaM_2_2 => KCaMcomplex_2_0_2_2
   rate = Neuron * k2CaMKon * KCaM_2_0 * KCaM_2_2
136. reaction136: KCaMcomplex_2_0_2_2 => KCaM_2_0 + KCaM_2_2
   rate = Neuron * k2CaMKoff * KCaMcomplex_2_0_2_2
137. reaction137: KCaM_2_1 + KCaM_2_2 => KCaMcomplex_2_1_2_2
   rate = Neuron * k2CaMKon * KCaM_2_1 * KCaM_2_2
138. reaction138: KCaMcomplex_2_1_2_2 => KCaM_2_1 + KCaM_2_2
   rate = Neuron * k2CaMKoff * KCaMcomplex_2_1_2_2
139. reaction139: 2 KCaM_0_0 => KCaMcomplex_0_0_0_0
   rate = Neuron * k2CaMKon * KCaM_0_0^2
140. reaction140: KCaMcomplex_0_0_0_0 => 2 KCaM_0_0
   rate = Neuron * k2CaMKoff * KCaMcomplex_0_0_0_0
141. reaction141: 2 KCaM_0_1 => KCaMcomplex_0_1_0_1
   rate = Neuron * k2CaMKon * KCaM_0_1^2
142. reaction142: KCaMcomplex_0_1_0_1 => 2 KCaM_0_1
   rate = Neuron * k2CaMKoff * KCaMcomplex_0_1_0_1
143. reaction143: 2 KCaM_0_2 => KCaMcomplex_0_2_0_2
   rate = Neuron * k2CaMKon * KCaM_0_2^2
144. reaction144: KCaMcomplex_0_2_0_2 => 2 KCaM_0_2
   rate = Neuron * k2CaMKoff * KCaMcomplex_0_2_0_2
145. reaction145: 2 KCaM_1_0 => KCaMcomplex_1_0_1_0
   rate = Neuron * k2CaMKon * KCaM_1_0^2
146. reaction146: KCaMcomplex_1_0_1_0 => 2 KCaM_1_0
   rate = Neuron * k2CaMKoff * KCaMcomplex_1_0_1_0
147. reaction147: 2 KCaM_1_1 => KCaMcomplex_1_1_1_1
   rate = Neuron * k2CaMKon * KCaM_1_1^2
148. reaction148: KCaMcomplex_1_1_1_1 => 2 KCaM_1_1
   rate = Neuron * k2CaMKoff * KCaMcomplex_1_1_1_1
149. reaction149: 2 KCaM_1_2 => KCaMcomplex_1_2_1_2
   rate = Neuron * k2CaMKon * KCaM_1_2^2

This is Pepke2010_Full_Ca2/CaM_mCaMKII (BioModels MODEL1001150000).

Publication: PMID 20168991

This the full model from the article:
A dynamic model of interactions of Ca2+, calmodulin, and catalytic subunits of Ca2+/calmodulin-dependent protein kinase II.
Pepke S, Kinzer-Ursem T, Mihalas S, Kennedy MB. PLoS Comput Biol 2010 Feb 12;6(2):e1000675. PMID: 20168991 , doi: 10.1371/journal.pcbi.1000675 ;
Abstract:
During the acquisition of memories, influx of Ca2+ into the postsynaptic spine through the pores of activated N-methyl-D-aspartate-type glutamate receptors triggers processes that change the strength of excitatory synapses. The pattern of Ca2+influx during the first few seconds of activity is interpreted within the Ca2+-dependent signaling network such that synaptic strength is eventually either potentiated or depressed. Many of the critical signaling enzymes that control synaptic plasticity,including Ca2+/calmodulin-dependent protein kinase II (CaMKII), are regulated by calmodulin, a small protein that can bindup to 4 Ca2+ ions. As a first step toward clarifying how the Ca2+-signaling network decides between potentiation or depression, we have created a kinetic model of the interactions of Ca2+, calmodulin, and CaMKII that represents our best understanding of the dynamics of these interactions under conditions that resemble those in a postsynaptic spine. We constrained parameters of the model from data in the literature, or from our own measurements, and then predicted time courses of activation and autophosphorylation of CaMKII under a variety of conditions. Simulations showed that species of calmodulin with fewer than four bound Ca2+ play a significant role in activation of CaMKII in the physiological regime,supporting the notion that processing of Ca2+ signals in a spine involves competition among target enzymes for binding to unsaturated species of CaM in an environment in which the concentration of Ca2+ is fluctuating rapidly. Indeed, we showed that dependence of activation on the frequency of Ca2+ transients arises from the kinetics of interaction of fluctuating Ca2+with calmodulin/CaMKII complexes. We used parameter sensitivity analysis to identify which parameters will be most beneficial to measure more carefully to improve the accuracy of predictions. This model provides a quantitative base from which to build more complex dynamic models of postsynaptic signal transduction during learning.
The nomenclature of the different Calmodulin forms in th emodel differs from the description in the article. The C and N terminal Ca 2+ binding sites are described by the numbers at each species name, with the first entry indicating the number of Ca 2+ ions bound to the C and the second the ones bound on the N terminal sites. In complexes with two CaM, the four numbers at the end indicate _C_N_C_N.
For example: CaM1N2C in the article is CaM_2_1 in the model, CaM4 is CaM_2_2 and KCaMcomplex_0_1_1_2 stands for CaMKII bound to CaM1C and CaM2N1C .
This is a Systems Biology Markup Language (SBML) file, originally generated by MathSBML 2.9.0 [8-Oct-2008] 15-Jan-2010 13:13:32 (GMT-07:60). SBML is a form of XML, and most XML files will not display properly in an internet browser. To view the contents of an XML file use the "Page Source" or equivalent button on you browser. (part 1 of 3)